MNXR151645: L-ascorbate 6-phosphate lactonase

Reaction: 3-dehydro-L-gulonate 6-phosphate (MNXM1170) + H(+) (MNXM1) = L-ascorbate-6-phosphate (MNXM733261) + H2O (WATER)
Mass and charge balanced.
Compounds:
- 3-dehydro-L-gulonate 6-phosphate (MNXM1170; chebi:58774), C6H8O10P, charge -3, SMILES O=C([O-])[C@@H](O)C(=O)[C@H](O)[C@@H](O)COP(=O)([O-])[O-]
- H(+) (MNXM1; mnx:PROTON), H, charge 1, SMILES [H+]
- L-ascorbate-6-phosphate (MNXM733261; biggM:ascb6p), C6H7O9P, charge -2, SMILES O=C1OC(C(O)COP(=O)([O-])O)C([O-])=C1O
- H2O (WATER; mnx:WATER), H2O, charge 0, SMILES [H]O[H]
EC numbers: 3.1.1; 3.1.1.-

The same reaction in each source database:
- BiGG ASCBPL (L-ascorbate 6-phosphate lactonase): 3-keto-L-gulonate-6-phosphate + H+ = L-ascorbate-6-phosphate + H2O H2O
- VMH ASCBPL: Water + L-ascorbate-6-phosphate => h + 3-keto-L-gulonate-6-phosphate
